DEPDC7
Organism: Homo sapiens
Identifier: Q96QD5
Protein name: DEP domain-containing protein 7

Regulation collected from pathway and interaction resources:
AR (Androgen receptor) regulates transcription of DEPDC7 [HTRIdb; PMID 20610535]
FOXP3 (Forkhead box protein P3) regulates transcription of DEPDC7 [HTRIdb; PMID 20554955]

Intercellular roles and location: intracellular